glutamine N-acyltransferase
Rhea reaction RHEA:18469

Enzyme classification: EC 2.3.1.68, glutamine N-acyltransferase
Equation: an acyl-CoA + L-glutamine = an N(2)-acyl-L-glutamine + CoA + H(+)
Left side:
- an acyl-CoA [acyl-CoA(4−)]: CHEBI:58342; formula C22H31N7O17P3SR, charge -4; SMILES [1*]C(=O)SCCNC(=O)CCNC(=O)[C@H](O)C(C)(C)COP(=O)([O-])OP(=O)([O-])OC[C@H]1O[C@@H](n2cnc3c(N)ncnc32)[C@H](O)[C@@H]1OP(=O)([O-])[O-]
- L-glutamine [L-glutamine zwitterion]: CHEBI:58359; formula C5H10N2O3, charge 0; SMILES NC(=O)CC[C@H]([NH3+])C(=O)[O-]
Right side:
- an N(2)-acyl-L-glutamine [N2-acyl-L-glutaminate]: CHEBI:87584; formula C6H8N2O4R, charge -1; SMILES *C(=O)N[C@@H](CCC(N)=O)C(=O)[O-]
- CoA [coenzyme A(4−)]: CHEBI:57287; formula C21H32N7O16P3S, charge -4; SMILES CC(C)(COP(=O)([O-])OP(=O)([O-])OC[C@H]1O[C@@H](n2cnc3c(N)ncnc32)[C@H](O)[C@@H]1OP(=O)([O-])[O-])[C@@H](O)C(=O)NCCC(=O)NCCS
- H(+) [hydron]: CHEBI:15378; formula H, charge 1; SMILES [H+]
Reaction SMILES (left to right): [1*]C(=O)SCCNC(=O)CCNC(=O)[C@H](O)C(C)(C)COP(=O)([O-])OP(=O)([O-])OC[C@H]1O[C@@H](N2C=NC3=C2N=CN=C3N)[C@H](O)[C@@H]1OP(=O)([O-])[O-].NC(=O)CC[C@H]([NH3+])C(=O)[O-]>>*C(=O)N[C@@H](CCC(N)=O)C(=O)[O-].CC(C)(COP(=O)([O-])OP(=O)([O-])OC[C@H]1O[C@@H](N2C=NC3=C2N=CN=C3N)[C@H](O)[C@@H]1OP(=O)([O-])[O-])[C@@H](O)C(=O)NCCC(=O)NCCS.[H+]
Status: approved, chemically balanced.
Gene Ontology function: GO:0047946 L-glutamine N-acyltransferase activity
Cross-references: MetaCyc GLUTAMINE-N-ACYLTRANSFERASE-RXN; KEGG R00577

Enzymes curated in Swiss-Prot (2 proteins, 1 organisms):
- Homo sapiens (Human): GLYATL1B, Putative glycine N-acyltransferase-like protein 1B (A0A0U1RQE8; by similarity); GLYATL1, Glycine N-acyltransferase-like protein 1 (Q969I3; experimental; PMID:22475485)

Literature: PMID:22475485, PMID:931988
